Olfr1471 (MGI:MGI:3031305)
GO-CAM causal activity model. Organism: Mus musculus.

Annotated activities:
- Or5b116 acts causally upstream of or within sensory perception of smell [sequence alignment: PMID 14611657]
- Or5b116 acts causally upstream of or within G protein-coupled receptor signaling pathway [sequence alignment: PMID 14611657]
- Or5b116 has olfactory receptor activity [sequence alignment: PMID 14611657]
Other statements:
- Or5b116 (located in membrane) [sequence alignment: PMID 14611657]